HIF1A-PARP1
Signalling relations curated in SPIKE. Organism: Homo sapiens.
Involved in transcription regulation of hipoxia related genes

 Mol Cancer Res 282 ;6(2). February 2008

Complex with members: HIF1A, PARP1